EC 2.1.1.45: thymidylate synthase (BRENDA) (part 8 of 11)
Reaction: 5,10-methylenetetrahydrofolate + dUMP = dihydrofolate + dTMP

Protein in Mycobacterium tuberculosis: thyA (P9WFR9) (isoform ThyX; thyA (P9WFR9): isoform ThyA) [Hunter 2008]; studied in [Ferrari 2008]
Natural substrates and products in Mycobacterium tuberculosis: 5,10-methylenetetrahydrofolate + dUMP -> 7,8-dihydrofolate + dTMP [Hunter 2008]
Substrates and products in Mycobacterium tuberculosis: 5,10-methylenetetrahydrofolate + dUMP -> dihydrofolate + dTMP [Hunter 2008, Ferrari 2008]
Cofactors in Mycobacterium tuberculosis: N5,N10-methylenetetrahydrofolate [Ferrari 2008]
Inhibitors (-) in Mycobacterium tuberculosis: 1843U89 (i.e. (2R)-2-(5-[[(1-hydroxy-3-methyl-5,10a-dihydrobenzo[f]quinazolin-9-yl)methyl]amino]-1-oxo-1,3-dihydro-2H-isoindol-2-yl)butanedioic acid, folate-based inhibitor) [Hunter 2008]; 5-fluoro-2'-deoxyuridine 5'-monophosphate (FdUMP) [Hunter 2008]; GW1843U89 [Hunter 2008]; 1,1-bis-(4-hydroxyphenyl)-1H-naphtho[1,2-c]furan-3-one [Ferrari 2008]; 3,3-bis-(3-chloro-4-hydroxyphenyl)-1H,3H-[1,8-c,d]pyran-1-one [Ferrari 2008]; benzyloxycarbonylamino-N,O-didansyl-L-tyrosine [Ferrari 2008]; N,O-didansyl-L-tyrosine [Ferrari 2008]
Ki in Mycobacterium tuberculosis: 0.000002 mM for 5-fluoro-2'-deoxyuridine 5'-monophosphate (22°C) [Hunter 2008]; 0.000002 mM for 5-fluoro-2'-deoxyuridine 5'-monophosphate (inhibited both ThyA and ThyX) [Hunter 2008]; 0.000018 mM for GW1843U89 [Hunter 2008]; 0.000018 mM for (2R)-2-(5-[[(1-hydroxy-3-methyl-5,10a-dihydrobenzo[f]quinazolin-9-yl)methyl]amino]-1-oxo-1,3-dihydro-2H-isoindol-2-yl)butanedioic acid (22°C) [Hunter 2008]; 0.0001 mM for 5-fluoro-2'-deoxyuridine 5'-monophosphate (22°C) [Hunter 2008]
KM in Mycobacterium tuberculosis: 0.003 mM for dUMP (22°C) [Hunter 2008]; 0.004 mM for dUMP [Hunter 2008]; 0.004 mM for 5,10-methylenetetrahydrofolate (22°C) [Hunter 2008]; 0.004 mM for dUMP (22°C) [Hunter 2008]; 0.07 mM for 5,10-methylenetetrahydrofolate [Hunter 2008]; 0.07 mM for 5,10-methylenetetrahydrofolate (22°C) [Hunter 2008]
kcat in Mycobacterium tuberculosis: 0.4 s-1 for dUMP (22°C) [Hunter 2008]; 18 s-1 for dUMP (22°C) [Hunter 2008]
Specific activity in Mycobacterium tuberculosis: 210 µmol/min/mg (22°C, recombinant protein) [Hunter 2008]; 210 µmol/min/mg (22°C, recombinant protien) [Hunter 2008]
Subunits in Mycobacterium tuberculosis: dimer (2 * 30700, calculated) [Hunter 2008]; dimer (predicted mass of a dimer) [Hunter 2008]; tetramer (4 * 28700, calculated) [Hunter 2008]
Molecular weight in Mycobacterium tuberculosis: 28700 Da (4 * 28700, calculated) [Hunter 2008]; 30700 Da (2 * 30700, calculated) [Hunter 2008]; 57000 Da (gel filtration) [Hunter 2008]; 104000 Da (gel filtration) [Hunter 2008]
Cloning in Mycobacterium tuberculosis: expression in Escherichia coli [Hunter 2008]; histidine-tagged Mycobacterium tuberculosis ThyA is overexpressed from BL21-DE3 pLysS Escherichia coli [Hunter 2008]
Purification in Mycobacterium tuberculosis: nickel affinity, ionexchange, and gel filtration [Hunter 2008]; recombinant protein [Hunter 2008]
Application in Mycobacterium tuberculosis: medicine (thymidylate synthase as a target for antitubercular drugs) [Hunter 2008]
Names used in Mycobacterium tuberculosis: ThyA [Hunter 2008]

Protein in Angiostrongylus cantonensis: metastrongyloid nematode, synonym Parastrongylus [So 1994]
Natural substrates and products in Angiostrongylus cantonensis: 5,10-methylenetetrahydrofolate + dUMP -> dihydrofolate + dTMP (key function in DNA synthesis, repair and cell division) [So 1994]; 5,10-methylenetetrahydrofolate + dUMP -> dihydrofolate + dTMP (biosynthesis of thymidylic acid, only de novo source of thymidine, crucial for DNA replication in every organism) [So 1994]
Substrates and products in Angiostrongylus cantonensis: 5,10-methylenetetrahydrofolate + dUMP <=> dihydrofolate + dTMP [So 1994]
Inhibitors (-) in Angiostrongylus cantonensis: 5-fluoro-2'-deoxyuridylic acid [So 1994]; aminofolate [So 1994]; dihydrofolate [So 1994]; methotrexate [So 1994]; thymidine phosphate [So 1994]; trimethoprim [So 1994]
Ki in Angiostrongylus cantonensis: 0.000021 mM for 5-fluoro-2'-deoxyuridylic acid (50 nM) [So 1994]; 0.0000235 mM for 5-fluoro-2'-deoxyuridylic acid [So 1994]; 0.000026 mM for 5-fluoro-2'-deoxyuridylic acid (200 nM) [So 1994]; 0.000833 mM for trimethoprim (1.0 mM) [So 1994]; 0.00087 mM for trimethoprim (2.0 mM) [So 1994]; 0.001 mM for thymidine phosphate (0.25 mM, noncompetitive inhibition, 5,10-mehylenetetrahydrofolate as variable substrate) [So 1994]; 0.00124 mM for thymidine phosphate (1.0 mM, noncompetitive inhibition, 5,10-methylenetetrahydrofolate as variable substrate) [So 1994]; 0.0014 mM for dihydrofolate (1.0 mM, noncompetitive inhibition, 5,10-methylenetetrahydrofolate as variable substrate) [So 1994]; 0.00178 mM for dihydrofolate (5.0 mM, noncompetitive inhibition, 5,10-methylenetetrahydrofolate as variable substrate) [So 1994]; 0.00294 mM for dihydrofolate (0.5 mM, noncompetitive inhibition, dUMP as variable substrate) [So 1994]; 0.00303 mM for dihydrofolate (1.0 mM, noncompetitive inhibition, dUMP as variable substrate) [So 1994]; 0.238 mM for methotrexate (0.05 mM) [So 1994]; 0.267 mM for methotrexate (0.02 mM) [So 1994]; 0.3125 mM for thymidine phosphate (0.25 mM, competitive inhibition, dUMP as variable substrate) [So 1994]; 0.333 mM for thymidine phosphate [So 1994]; 0.406 mM for methotrexate (0.5 mM) [So 1994]; 0.413 mM for methotrexate (1.0 mM) [So 1994]; 0.852 mM for trimethoprim [So 1994]; 5 mM for aminofolate (1.0 mM) [So 1994]; 5.2 mM for aminofolate (5.0 mM) [So 1994]
KM in Angiostrongylus cantonensis: 0.01 mM for 2'-deoxyuridylate [So 1994]; 0.185 mM for 5,10-methylenetetrahydrofolate [So 1994]
Specific activity in Angiostrongylus cantonensis: 0.0003367 µmol/min/mg [So 1994]
Source tissue in Angiostrongylus cantonensis: heart (parasitic helminth, obtained from the pulmonary hearts and vessels of infected Wistar albino rats) [So 1994]
Subunits in Angiostrongylus cantonensis: dimer (2 * 31000, SDS-PAGE) [So 1994]
Molecular weight in Angiostrongylus cantonensis: 31000 Da (2 * 31000, SDS-PAGE) [So 1994]; 66000 Da (gel filtration) [So 1994]
Storage in Angiostrongylus cantonensis: -70°C preparation with 0.1% bovine serum albumin is stable up to 8 weeks of storage [So 1994]
Application in Angiostrongylus cantonensis: medicine (development of effective chemotherapy of the eosinophilic meningoencephalitis angiostrongylosis) [So 1994]

Protein in Leishmania braziliensis: studied in [Ferrari 2008]; LBRM_06_0830 (A4H4P8) (bifunctional dihydrofolate reductase-thymidylate synthase) [Osorio 2014]; LBRM_06_0830 (A4H4P8) (LBRM_06_0830 (A4H4P8): subsp. viannia) [Osorio 2013]
Natural substrates and products in Leishmania braziliensis: 5,10-methylenetetrahydrofolate + dUMP -> dihydrofolate + dTMP [Osorio 2013]
Substrates and products in Leishmania braziliensis: 5,10-methylenetetrahydrofolate + dUMP -> dihydrofolate + dTMP [Ferrari 2008]
Cofactors in Leishmania braziliensis: N5,N10-methylenetetrahydrofolate [Ferrari 2008]
Inhibitors (-) in Leishmania braziliensis: 1,1-bis-(4-hydroxyphenyl)-1H-naphtho[1,2-c]furan-3-one [Ferrari 2008]; 3,3-bis-(3-chloro-4-hydroxyphenyl)-1H,3H-[1,8-c,d]pyran-1-one [Ferrari 2008]; benzyloxycarbonylamino-N,O-didansyl-L-tyrosine [Ferrari 2008]; N,O-didansyl-L-tyrosine [Ferrari 2008]; methotrexate (most potent inhibitor of dihydrofolate reductase activity) [Osorio 2014]; atherospermidine (competitive inhibition) [Osorio 2013]; isomoschatoline (competitive inhibition) [Osorio 2013]; liriodenine (competitive inhibition) [Osorio 2013]; melosmine (competitive inhibition) [Osorio 2013]; methotrexate (competitive inhibition) [Osorio 2013]; inhibitory effect of antifolate drugs on enzymatic activity, and inhibitory activity of four aporphine alkaloids from Rollinia pittieri and Pseudomalmea boyacana, and some 2,4-diamino-pyrimidine antifolates, overview [Osorio 2013]; pyrimethamine (competitive inhibition) [Osorio 2013]; trimethoprim (competitive inhibition) [Osorio 2013]
Ki in Leishmania braziliensis: DHFR inhibition kinetics [Osorio 2013]
KM in Leishmania braziliensis: Michaelis-Menten kinetics [Osorio 2013]
Function in Leishmania braziliensis: evolution (dihydrofolate reductase (DHFR) and thymidylate synthase (TS) have undergone a fusion event generating a single polypeptide but conserving the two functions in trypanosomatids) [Osorio 2013]; physiological function (dihydrofolate reductase is an essential enzyme in the tetrahydrofolate pathway which catalyzes the NADPH-dependent reduction of 7,8-dihydrofolate (H2F) to the 5,6,7,8-tetrahydrofolate needed to maintain intracellular pools of tetrahydrofolate and its derivatives. These are essential cofactors in the biosynthesis of purines, pyrimidines and several amino acids) [Osorio 2013]
Subunits in Leishmania braziliensis: x * 58000, calculated, x * 58000, SDS-PAGE [Osorio 2014]; x * 58000, recombinant bifunctional enzyme DHFR-TS, SDS-PAGE [Osorio 2013]
Molecular weight in Leishmania braziliensis: 58000 Da (x * 58000, calculated, x * 58000, SDS-PAGE) [Osorio 2014]
pH optimum in Leishmania braziliensis: 6 (assay at) [Osorio 2013]
Temperature optimum in Leishmania braziliensis: 28 °C (assay at) [Osorio 2013]
Storage in Leishmania braziliensis: -20°C, pH 6.0, stable over a period of 1 month [Osorio 2014]; -20°C, purified recombinant protein, stable at pH 6.0 over a period of 1 month [Osorio 2013]
Cloning in Leishmania braziliensis: expression in Escherichia coli [Osorio 2014]; recombinant bifunctional enzyme DHFR-TS, DNA and amino acid sequence determination and analysis, recombinant expression of His-tagged enzyme in Escherichia coli strain M15(pREP4) [Osorio 2013]
Purification in Leishmania braziliensis: recombinant His-tagged enzyme from Escherichia coli strain M15(pREP4) by nickel affinity chromatography [Osorio 2013]
Names used in Leishmania braziliensis: DHFR-TS [Osorio 2013]; dihydrofolate reductase-thymidylate synthase [Osorio 2013]; LBRM_06_0830 [Osorio 2013]

Protein in Cryptosporidium hominis: studied in [Ferrari 2008, Kumar 2014a]; A0A0S4TER9 [Kumar 2014b]; A0A2Z1FET6 (bifunctional dihydrofolate reductase-thymidylate synthase) [Czyzyk 2019]
Natural substrates and products in Cryptosporidium hominis: 5,10-methylenetetrahydrofolate + dUMP -> dihydrofolate + dTMP [Kumar 2014b]
Substrates and products in Cryptosporidium hominis: 5,10-methylenetetrahydrofolate + dUMP -> dihydrofolate + dTMP [Ferrari 2008]
Cofactors in Cryptosporidium hominis: N5,N10-methylenetetrahydrofolate [Ferrari 2008]
Inhibitors (-) in Cryptosporidium hominis: 1,1-bis-(4-hydroxyphenyl)-1H-naphtho[1,2-c]furan-3-one [Ferrari 2008]; 3,3-bis-(3-chloro-4-hydroxyphenyl)-1H,3H-[1,8-c,d]pyran-1-one [Ferrari 2008]; benzyloxycarbonylamino-N,O-didansyl-L-tyrosine [Ferrari 2008]; N,O-didansyl-L-tyrosine [Ferrari 2008]; 2-amino-4-oxo-4,7-dihydro-pyrrolo[2,3-d]pyrimidine-methyl-phenyl-L-glutamic acid inhibitor of Cryptosporidium hominis thymidylate synthase with 5fold selectivity over the human enzyme. Compound also has anti-cryptosporidial activity in cell culture and inhibits dihydrofolate reductase enzyme activity with IC50 values of 0.049 microM Cryptosporidium hominis [Kumar 2014a]; 2-amino-4-oxo-4,7-dihydro-pyrrolo[2,3-d]pyrimidine-methyl-phenyl-L-glutamic acid (potent enzyme inhibitor with anti-cryptosporidial activity in cell culture, chemical synthesis, overview. The inhibitor forms several hydrogen bonds and van der Waals interactions with the DHFR active site residues, binding close to the nicotinamide ring of NADPH. The carbonyl oxygens of the catalytic D32 hydrogen bond with N3 of the inhibitor forming a fork that holds the inhibitor in optimal position bound to the enzyme) [Kumar 2014b]; FdUMP [Kumar 2014b]; methotrexate [Kumar 2014b]; 2-(2-(4-((2-amino-4-oxo-4,7-dihydro-3H-pyrrolo[2,3-d]pyrimidin-5-yl)methyl)benzamido)-4-cyanophenyl)acetic acid [Czyzyk 2019]; 2-(2-(4-((2-amino-4-oxo-4,7-dihydro-3H-pyrrolo[2,3-d]pyrimidin-5-yl)methyl)benzamido)-4-methoxyphenyl)acetic acid [Czyzyk 2019]; 2-(2-(4-((2-amino-4-oxo-4,7-dihydro-3H-pyrrolo[2,3-d]pyrimidin-5-yl)methyl)benzamido)phenyl) acetic acid [Czyzyk 2019]; 2-(4-((2-amino-4-oxo-4,7-dihydro-3H-pyrrolo[2,3-d]pyrimidin-5-yl)methyl)benzamido) terephthalic acid [Czyzyk 2019]; 2-(4-((2-amino-4-oxo-4,7-dihydro-3H-pyrrolo[2,3-d]pyrimidin-5-yl)methyl)benzamido)-4-chloro benzoic acid [Czyzyk 2019]; 2-(4-((2-amino-4-oxo-4,7-dihydro-3H-pyrrolo[2,3-d]pyrimidin-5-yl)methyl)benzamido)-4-cyanobenzoic acid [Czyzyk 2019]; 3-(4-((2-amino-4-oxo-4,7-dihydro-3H-pyrrolo[2,3-d]pyrimidin-5-yl)methyl)benzamido)-4-(carboxymethyl)benzoic acid [Czyzyk 2019]
IC50 in Cryptosporidium hominis: 0.009 mM for 2-(2-(4-((2-amino-4-oxo-4,7-dihydro-3H-pyrrolo[2,3-d]pyrimidin-5-yl)methyl)benzamido)-4-cyanophenyl)acetic acid (25°C, pH not specified in the publication) [Czyzyk 2019]; 0.01 mM for 3-(4-((2-amino-4-oxo-4,7-dihydro-3H-pyrrolo[2,3-d]pyrimidin-5-yl)methyl)benzamido)-4-(carboxymethyl)benzoic acid (25°C, pH not specified in the publication) [Czyzyk 2019]; 0.011 mM for 2-(2-(4-((2-amino-4-oxo-4,7-dihydro-3H-pyrrolo[2,3-d]pyrimidin-5-yl)methyl)benzamido)-4-methoxyphenyl)acetic acid (25°C, pH not specified in the publication) [Czyzyk 2019]; 0.011 mM for 2-(4-((2-amino-4-oxo-4,7-dihydro-3H-pyrrolo[2,3-d]pyrimidin-5-yl)methyl)benzamido)-4-cyanobenzoic acid (25°C, pH not specified in the publication) [Czyzyk 2019]; 0.016 mM for 2-(2-(4-((2-amino-4-oxo-4,7-dihydro-3H-pyrrolo[2,3-d]pyrimidin-5-yl)methyl)benzamido)phenyl) acetic acid (25°C, pH not specified in the publication) [Czyzyk 2019]; 0.018 mM for 2-(4-((2-amino-4-oxo-4,7-dihydro-3H-pyrrolo[2,3-d]pyrimidin-5-yl)methyl)benzamido) terephthalic acid (25°C, pH not specified in the publication) [Czyzyk 2019]; 0.028 mM for 2-(4-((2-amino-4-oxo-4,7-dihydro-3H-pyrrolo[2,3-d]pyrimidin-5-yl)methyl)benzamido)-4-chloro benzoic acid (25°C, pH not specified in the publication) [Czyzyk 2019]
Crystal structure in Cryptosporidium hominis: in complex with inhibitor 2-amino-4-oxo-4,7-dihydro-pyrrolo[2,3-d]pyrimidine-methyl-phenyl-L-glutamic acid [Kumar 2014a]; co-crystallization of the purified enzyme with inhibitor 2-amino-4-oxo-4,7-dihydro-pyrrolo[2,3-d]pyrimidine-methyl-phenyl-L-glutamic acid and FdUMP in the TS site and NADPH and methotrexate in the DHFR site, X-ray diffraction structure determination and analysis at 3.45 A resolution, PDB ID 4Q0D [Kumar 2014b]; structures in complex with inhibitors. Active site rigidity is a driving force in determining inhibitor selectivity [Czyzyk 2019]
Names used in Cryptosporidium hominis: DFR-TS [Kumar 2014b]; thymidylate synthase-dihydrofolate reductase [Kumar 2014b]
Organism in Cryptosporidium hominis: bifunctional thymidylate synthase and dihydrofolate reductase [Kumar 2014a]
IC50 (mM) in Cryptosporidium hominis: 0.00038 pH not specified in the publication, temperature not specified in the publication 2-amino-4-oxo-4,7-dihydro-pyrrolo[2,3-d]pyrimidine-methyl-phenyl-L-glutamic acid [Kumar 2014a]

Protein in Saccharomyces cerevisiae: bakers' yeast [Bachmann 1987, Nakata 1987, Galova 1992]; bakers' yeast; haploid strain [Bisson 1981]; studied in [So 1994]
Natural substrates and products in Saccharomyces cerevisiae: 5,10-methylenetetrahydrofolate + dUMP -> dihydrofolate + dTMP [Bachmann 1987, Bisson 1981, Nakata 1987, Galova 1992, So 1994]
Substrates and products in Saccharomyces cerevisiae: 5,10-methylenetetrahydrofolate + dUMP <=> dihydrofolate + dTMP [Bachmann 1987, Bisson 1981, Nakata 1987, Galova 1992, So 1994]
Inhibitors (-) in Saccharomyces cerevisiae: 5-fluoro-2'-deoxyuridylic acid [Bachmann 1987, Bisson 1981, Nakata 1987, Galova 1992, So 1994]; methotrexate [Bachmann 1987, Bisson 1981, So 1994]; 5-bromo-2'-deoxyuridylic acid [Bisson 1981]; aminopterin [Bisson 1981]; Cibacron blue [Bisson 1981]; dTMP [Bisson 1981]; thymidine phosphate [Bisson 1981]
Ki in Saccharomyces cerevisiae: 0.000004 mM for Cibacron blue [Bisson 1981]; 0.000005 mM for 5-fluoro-2'-deoxyuridylic acid [Bisson 1981]; 0.01 mM for 5-bromo-2'-deoxyuridine 5'-monophosphate [Bisson 1981]; 0.015 mM for aminopterin [Bisson 1981]; 0.02 mM for methotrexate [Bisson 1981]; 0.02 mM for aminopterin [Bisson 1981]; 0.08 mM for thymidine phosphate [Bisson 1981]; 0.1 mM for dTMP [Bisson 1981]; 0.12 mM for thymidine phosphate [Bisson 1981]
KM in Saccharomyces cerevisiae: 0.005 mM for 2'-deoxyuridylate [Bisson 1981]; 0.07 mM for (-)-5,10-methylene-tetrahydropteroylglutamate [Bisson 1981]
Specific activity in Saccharomyces cerevisiae: 1.2 µmol/min/mg [Bisson 1981]
Subunits in Saccharomyces cerevisiae: dimer [Bachmann 1987, Nakata 1987, Galova 1992, So 1994]; dimer (2 * 30000, SDS-PAGE) [Bisson 1981]
Molecular weight in Saccharomyces cerevisiae: 30000 Da (2 * 30000, SDS-PAGE) [Bisson 1981]; 65000 Da (gel filtration, velocity sedimentation electrophoresis) [Bisson 1981]; 68000 Da (gel filtration) [Bisson 1981, Nakata 1987]
pH optimum in Saccharomyces cerevisiae: 6.8-7.2 [Bisson 1981]; 7 [Galova 1992]
pH stability in Saccharomyces cerevisiae: 5.8-8.5 (half-maximal activity at either pH 5.8 or pH 8.5) [Bisson 1981]

Protein in Bos taurus: calf [Bachmann 1987, Fridland 1971, Horinishi 1972, Galivan 1974, Slavik 1976, Lockshin 1979, Slavik 1980, Galova 1992, So 1994]
Natural substrates and products in Bos taurus: 5,10-methylenetetrahydrofolate + dUMP -> dihydrofolate + dTMP [Bachmann 1987, Fridland 1971, Horinishi 1972, Galivan 1974, Slavik 1976, Lockshin 1979, Slavik 1980, Galova 1992, So 1994]
Substrates and products in Bos taurus: 5,10-methylenetetrahydrofolate + dUMP <=> dihydrofolate + dTMP [Bachmann 1987, Fridland 1971, Horinishi 1972, Galivan 1974, Slavik 1976, Lockshin 1979, Slavik 1980, Galova 1992, So 1994]
Activators (+) in Bos taurus: (NH4)2SO4 (10 mM, relative activity 108%) [Horinishi 1972]; ATP (0.1 mM, relative activity 102%) [Horinishi 1972]; EDTA (5.0 mM, relative activity 103%) [Horinishi 1972]
Inhibitors (-) in Bos taurus: ATP [Horinishi 1972]; dTMP [Horinishi 1972]; thymidine phosphate [Horinishi 1972, So 1994]; tetrahydromethotrexate [Slavik 1976, Slavik 1980]
Ki in Bos taurus: 0.059 mM for dTMP [Horinishi 1972]
KM in Bos taurus: 0.009 mM for 2'-deoxyuridylate [Horinishi 1972]; 0.02 mM for 2'-deoxyuridylate (less purified enzyme) [Horinishi 1972]
Specific activity in Bos taurus: 0.00035 µmol/min/mg [Horinishi 1972]; 0.1024 µmol/min/mg [Slavik 1980]
Source tissue in Bos taurus: thymus [Bachmann 1987, Fridland 1971, Galivan 1974, Slavik 1976, Lockshin 1979, Slavik 1980, So 1994]; thymus (thymus gland) [Horinishi 1972]
Subunits in Bos taurus: dimer [Bachmann 1987, Galivan 1974, Lockshin 1979, Galova 1992, So 1994]; dimer (2 * 35000, SDS-PAGE) [Slavik 1980]
Molecular weight in Bos taurus: 70000 Da [Fridland 1971]; 35000 Da (2 * 35000, SDS-PAGE) [Slavik 1980]; 70000 Da (gel filtration) [Slavik 1980]
pH optimum in Bos taurus: 6.5-6.8 (phosphate buffer) [Horinishi 1972]; 6.6 [Horinishi 1972]; 7 [Galova 1992]
pH range in Bos taurus: 5.5-8 [Horinishi 1972]
Thermal stability in Bos taurus: 38 °C (unstable above) [Horinishi 1972]
Stability in Bos taurus: enzyme can be kept active for about 2-3 weeks in buffer F in presence of 0.001 mM methotrexate, dialysis against dilute buffer leads to rapid irreversible inactivation as does freeze-drying or simple freezing [Slavik 1980]
Storage in Bos taurus: -50°C-to -20°C, activity of purified enzyme remains unchanged for 2-3 months [Slavik 1980]; 0-7°C, concentrated enzyme keeps its activity for 14 days [Slavik 1980]

Protein in Cryptococcus neoformans: TMP1 (P0CS13) (encapsulated yeast-like fungus, GenBank accession No.) [Livi 1994]; TMP1 (P0CS13) [Tong 1998]; studied in [Ferrari 2008]
Natural substrates and products in Cryptococcus neoformans: 5,10-methylenetetrahydrofolate + dUMP -> dihydrofolate + dTMP (biosynthesis of thymidylic acid, only de novo source of thymidine, crucial for DNA replication in every organism) [Livi 1994]; 5,10-methylenetetrahydrofolate + dUMP -> dihydrofolate + dTMP [Tong 1998]
Substrates and products in Cryptococcus neoformans: 5,10-methylenetetrahydrofolate + dUMP <=> dihydrofolate + dTMP [Livi 1994, Tong 1998]; 5,10-methylenetetrahydrofolate + dUMP -> dihydrofolate + dTMP [Ferrari 2008]
Cofactors in Cryptococcus neoformans: N5,N10-methylenetetrahydrofolate [Ferrari 2008]
Inhibitors (-) in Cryptococcus neoformans: 1,1-bis-(4-hydroxyphenyl)-1H-naphtho[1,2-c]furan-3-one [Ferrari 2008]; 3,3-bis-(3-chloro-4-hydroxyphenyl)-1H,3H-[1,8-c,d]pyran-1-one [Ferrari 2008]; benzyloxycarbonylamino-N,O-didansyl-L-tyrosine [Ferrari 2008]; N,O-didansyl-L-tyrosine [Ferrari 2008]
KM in Cryptococcus neoformans: 0.0026 mM for 2'-deoxyuridylate [Livi 1994]; 0.0382 mM for 5,10-methylenetetrahydrofolate [Livi 1994]
Specific activity in Cryptococcus neoformans: 3 µmol/min/mg [Livi 1994]
Molecular weight in Cryptococcus neoformans: 35000 Da (SDS-PAGE) [Livi 1994]; 35840 Da (cDNA sequence) [Livi 1994]
pH optimum in Cryptococcus neoformans: 7 [Livi 1994]
pH stability in Cryptococcus neoformans: 6.4-8.6 (50% activity at pH 6.4 and 8.6) [Livi 1994]
Stability in Cryptococcus neoformans: stable upon quick-freezing in liquid nitrogen in buffer containing 150 mM KCl [Livi 1994]
Storage in Cryptococcus neoformans: -20°C, 40% glycerol, stable over 2 months, 50% loss of activity by 24 h storage without glycerol [Livi 1994]; -80°C, 40% glycerol, stable over 2 months [Livi 1994]; -80°C, stable upon storage in Tris-HCl pH 7.4 and thiol [Livi 1994]
Cloning in Cryptococcus neoformans: cDNA of TS gene subcloned into T7 polymerase vector pET15-b, production of active TS by complementation of Escherichia coli [Livi 1994]
Purification in Cryptococcus neoformans: recombinant enzyme, expressed in E. coli [Livi 1994]
Application in Cryptococcus neoformans: medicine (drug development against cryptococcosis, a pulmonary subclinical infection, in immunocompromised individuals having diseases such as leukemia, lymphoma or AIDS the infection seminates to the central nervous system, the fourth most common opportunistic infection complicating AIDS) [Livi 1994]; medicine [Tong 1998]

Protein in Plasmodium berghei: studied in [Pattanakitsakul 1984, Hekmat-Nejad 1996]
Natural substrates and products in Plasmodium berghei: 5,10-methylenetetrahydrofolate + dUMP -> dihydrofolate + dTMP (key function in DNA synthesis, repair and cell division) [Pattanakitsakul 1984]; 5,10-methylenetetrahydrofolate + dUMP -> dihydrofolate + dTMP [Hekmat-Nejad 1996]
Substrates and products in Plasmodium berghei: 5,10-methylenetetrahydrofolate + dUMP <=> dihydrofolate + dTMP [Pattanakitsakul 1984, Hekmat-Nejad 1996]
Inhibitors (-) in Plasmodium berghei: 5-fluoro-2'-deoxyuridylic acid [Pattanakitsakul 1984]; KCl [Pattanakitsakul 1984]; methotrexate [Pattanakitsakul 1984]; NaCl [Pattanakitsakul 1984]; Urea [Pattanakitsakul 1984]
Ki in Plasmodium berghei: 0.00005 mM for 5-fluoro-2'-deoxyuridylic acid [Pattanakitsakul 1984]; 0.103 mM for methotrexate (uncompetitive with dUMP) [Pattanakitsakul 1984]
KM in Plasmodium berghei: 0.0714 mM for 2'-deoxyuridylate [Pattanakitsakul 1984]; 0.3125 mM for 5,10-methylenetetrahydrofolate [Pattanakitsakul 1984]
Specific activity in Plasmodium berghei: 0.00235 µmol/min/mg [Pattanakitsakul 1984]
Subunits in Plasmodium berghei: dimer (2 * 65000, SDS-PAGE) [Pattanakitsakul 1984]; dimer [Hekmat-Nejad 1996]
Molecular weight in Plasmodium berghei: 65000 Da (2 * 65000, SDS-PAGE) [Pattanakitsakul 1984]; 132000 Da (gel filtration) [Pattanakitsakul 1984]; 150000 Da (gel filtration) [Pattanakitsakul 1984]
pH optimum in Plasmodium berghei: 6.5-8 [Pattanakitsakul 1984]
pH stability in Plasmodium berghei: 5-10 (stable in this range but loses activity completely below pH 3.5 or above pH 11.5) [Pattanakitsakul 1984]
Storage in Plasmodium berghei: 4°C, enzyme loses half of its activity upon storage for a few days [Pattanakitsakul 1984]
Purification in Plasmodium berghei: partially, copurified with dihydrofolate reductase [Pattanakitsakul 1984]
Application in Plasmodium berghei: medicine (target enzyme for antitumor and antibacterial agents) [Pattanakitsakul 1984]; medicine (target enzyme for malarial chemotherapy) [Pattanakitsakul 1984]; medicine [Hekmat-Nejad 1996]

Protein in Crithidia fasciculata: host Anopheles strain ATCC 11,745 [Al Chalabi 1977]; studied in [Pattanakitsakul 1984, Galova 1992, So 1994, Hekmat-Nejad 1996]
Natural substrates and products in Crithidia fasciculata: 5,10-methylenetetrahydrofolate + dUMP -> dihydrofolate + dTMP [Al Chalabi 1977, Pattanakitsakul 1984, Galova 1992, So 1994, Hekmat-Nejad 1996]
Substrates and products in Crithidia fasciculata: 5,10-methylenetetrahydrofolate + dUMP <=> dihydrofolate + dTMP [Al Chalabi 1977, Pattanakitsakul 1984, Galova 1992, So 1994, Hekmat-Nejad 1996]
Inhibitors (-) in Crithidia fasciculata: 2-mercaptoethanol [Al Chalabi 1977]; 5-fluorouracil [Al Chalabi 1977, Hekmat-Nejad 1996]; aminopterin [Al Chalabi 1977]; antrycide [Al Chalabi 1977]; dimidium [Al Chalabi 1977]; ethidium [Al Chalabi 1977]; Mg2+ [Al Chalabi 1977]; Pentamidine [Al Chalabi 1977]; prothidium [Al Chalabi 1977]; suramin [Al Chalabi 1977]; trimethoprim [Al Chalabi 1977, So 1994]
KM in Crithidia fasciculata: 0.0033 mM for 2'-deoxyuridylate [Galova 1992]
Specific activity in Crithidia fasciculata: 0.00218 µmol/min/mg [Al Chalabi 1977]
Source tissue in Crithidia fasciculata: blood (intracellular parasites, host blood) [Al Chalabi 1977]
Molecular weight in Crithidia fasciculata: 175000 Da (gel filtration) [Al Chalabi 1977]; 150000 Da (gel filtration) [Pattanakitsakul 1984]
pH optimum in Crithidia fasciculata: 7.8 [Al Chalabi 1977]
Temperature optimum in Crithidia fasciculata: 30 °C [Al Chalabi 1977, Galova 1992]
Application in Crithidia fasciculata: medicine (possible target for chemotherapeutic attack) [Al Chalabi 1977]; medicine [Pattanakitsakul 1984, So 1994, Hekmat-Nejad 1996]

Protein in Escherichia phage T2: studied in [Horinishi 1972, Galivan 1974, Haertle 1979, Lockshin 1979, Belfort 1983]
Natural substrates and products in Escherichia phage T2: 5,10-methylenetetrahydrofolate + dUMP -> dihydrofolate + dTMP [Horinishi 1972, Galivan 1974, Haertle 1979, Lockshin 1979, Belfort 1983]
Substrates and products in Escherichia phage T2: 5,10-methylenetetrahydrofolate + dUMP <=> dihydrofolate + dTMP [Horinishi 1972, Galivan 1974, Haertle 1979, Lockshin 1979, Belfort 1983]; (6S)-tetrahydropteroylglutamate + 2-deoxyuridylate -> 7,8-dihydropteroylglutamate + thymidine phosphate [Galivan 1974]
Inhibitors (-) in Escherichia phage T2: methotrexate [Belfort 1983]; Quinazoline [Belfort 1983]
KM in Escherichia phage T2: 0.018 mM for 2'-deoxyuridylate (phage infected E. coli) [Horinishi 1972]
kcat in Escherichia phage T2: 16 s-1 for 2'-deoxyuridine [Galivan 1974]
Specific activity in Escherichia phage T2: 3.8 µmol/min/mg (50% pure preparation) [Galivan 1974]; 15 µmol/min/mg [Galivan 1974]; 16 µmol/min/mg [Galivan 1974]; 3.8 µmol/min/mg [Lockshin 1979]
Subunits in Escherichia phage T2: dimer (2 * 31500, SDS-PAGE) [Galivan 1974]; dimer [Haertle 1979, Lockshin 1979]; dimer (2 * 32000, SDS-PAGE) [Belfort 1983]
Molecular weight in Escherichia phage T2: 31500 Da (2 * 31500, SDS-PAGE) [Galivan 1974]; 64400 Da (sedimentation equilibrium measurement) [Galivan 1974]; 32000 Da (2 * 32000, SDS-PAGE) [Belfort 1983]
pH optimum in Escherichia phage T2: 6.8-8.7 [Galivan 1974]
Storage in Escherichia phage T2: 0°C, enzyme can be stored in a concentrated solution for 2 weeks without a loss in activity [Galivan 1974]
Purification in Escherichia phage T2: purified from phage infected E. coli [Galivan 1974, Belfort 1983]
Application in Escherichia phage T2: medicine (enzyme is believed to be the major site of the cytotoxic action of the cancer chemotherapeutic drug 5-fluorouracil, development of inhibitors as clinical useful drugs) [Lockshin 1979, Belfort 1983]

References:
[Bachmann 1987] Bachmann, B.; Follmann, H. Deoxyribonucleotide biosynthesis in green algae: characterization of thymidylate synthase-dihydrofolate reductase in Scenedesmus obliquus (1987), Arch. Biochem. Biophys., 256, 244-252.
[Fridland 1971] Fridland, A.; Langenbach, R.J.; Heidelberger, C. Purification of thymidylate synthetase from Ehrlich ascites carcinoma cells (1971), J. Biol. Chem., 246, 7110-7114.
[Horinishi 1972] Horinishi, H.; Greenberg, D.M. Purification and properties of thymidylate synthase from calf thymus (1972), Biochim. Biophys. Acta, 258, 741-752.
[Galivan 1974] Galivan, J.; Maley, G.F.; Maley, F. Purification and properties of T2 bacteriophage-induced thymidylate synthetase (1974), Biochemistry, 13, 2282-2289.
[Slavik 1976] Slavik, K.; Rode, W.; Slavikova, V. Purification of thymidylate synthetase from enzyme-poor sources by affinity chromatography (1976), Biochemistry, 15, 4222-4227.
[Al Chalabi 1977] Al Chalabi, K.; Gutteridge, W.E. Presence and properties of thymidylate synthase in trypanosomatids (1977), Biochim. Biophys. Acta, 481, 71-79.
[Haertle 1979] Haertle, T.; Wohlrab, F.; Guschlbauer, W. Thymidylate synthetase from Escherichia coli K12. Purification, and dependence of kinetic properties on sugar conformation and size of the 2 substituent (1979), Eur. J. Biochem., 102, 223-230.
[Lockshin 1979] Lockshin, A.; Moran, R.G.; Danenberg, P.V. Thymidylate synthetase purified to homogeneity from human leukemic cells (1979), Proc. Natl. Acad. Sci. USA, 76, 750-754.
[Slavik 1980] Slavik, K.; Slavikova, V. Purification of thymidylate synthetase from enzyme-poor sources by affinity chromatography (1980), Methods Enzymol., 66, 709-723.
[Bisson 1981] Bisson, L.F.; Thorner, J. Thymidylate synthetase from Saccharomyces cerevisiae. Purification and enzymic properties (1981), J. Biol. Chem., 256, 12456-12462.
[Belfort 1983] Belfort, M.; Moelleken, A.; Maley, G.F.; Maley, F. Purification and properties of T4 phage thymidylate synthetase produced by the cloned gene in an amplification vector (1983), J. Biol. Chem., 258, 2045-2051.
[Pattanakitsakul 1984] Pattanakitsakul, S.N.; Ruenwongsa, P. Characterization of thymidylate synthetase and dihydrofolate reductase from Plasmodium berghei (1984), Int. J. Parasitol., 14, 513-520.
[Nakata 1987] Nakata, R.; Tsukamoto, I.; Miyoshi, M.; Kojo, S. Purification and characterization of thymidylate synthetase from rat regenerating liver (1987), Biochim. Biophys. Acta, 924, 297-302.
[Galova 1992] Galova, M.; Koptidesova, D.; Rusznakova, D.; Racay, P.; Kollarova, M. Characteristics of NADPH-dependent thymidylate synthetase purified from Streptomyces aureofaciens (1992), Arch. Biochem. Biophys., 296, 81-87.
[Livi 1994] Livi, L.L.; Edman, U.; Schneider, G.P.; Greene, P.J.; Santi, D.V. Cloning, expression and characterization of thymidylate synthase from Cryptococcus neoformans (1994), Gene, 150, 221-226.
[So 1994] So, N.N.C.; Wong, P.C.L.; Ko, R.C. Angiostrongylus cantonensis: Characterization of thymidylate synthetase (1994), Exp. Parasitol., 79, 526-535.
[Hekmat-Nejad 1996] Hekmat-Nejad, M.; Rathod, P.K. Kinetics of Plasmodium flaciparum thymidylate synthase: interactions with high-affinity metabolites of 5-fluoroorotate and D1694 (1996), Antimicrob. Agents Chemother., 40, 1628-1632.
[Tong 1998] Tong, Y.; Liu-Chen, X.; Ercikan-Abali, E.A.; Capiaux, G.M.; Zhao, S.C.; Banerjee, D.; Bertino, J.R. Isolation and characterization of Thymitaq (AG337) and 5-fluoro-2-deoxyuridylate-resistant mutants of human thymidylate synthase from ethyl methanesulfonate-exposed human sarcoma HT1080 cells (1998), J. Biol. Chem., 273, 11611-11618.
[Hunter 2008] Hunter, J.H.; Gujjar, R.; Pang, C.K.; Rathod, P.K. Kinetics and ligand-binding preferences of Mycobacterium tuberculosis thymidylate synthases, ThyA and ThyX (2008), PLoS ONE, 3, e2237.
[Ferrari 2008] Ferrari, S.; Losasso, V.; Costi, M. Sequence-based identification of specific drug target regions in the thymidylate synthase enzyme family (2008), ChemMedChem, 3, 392-401.
[Osorio 2014] Osorio, E.; Aguilera, C.; Naranjo, N.; Marin, M.; Muskus, C. Biochemical characterization of the bifunctional enzyme dihydrofolate reductase-thymidylate synthase from Leishmania (Viannia) and its evaluation as a drug target (2014), Biomedica, 33, 393-401.
[Kumar 2014a] Kumar, V.P.; Cisneros, J.A.; Frey, K.M.; Castellanos-Gonzalez, A.; Wang, Y.; Gangjee, A.; White, A.C.; Jorgensen, W.L.; Anderson, K.S. Structural studies provide clues for analog design of specific inhibitors of Cryptosporidium hominis thymidylate synthase-dihydrofolate reductase (2014), Bioorg. Med. Chem. Lett., 24, 4158-4161.
[Osorio 2013] Osorio, E.; Aguilera, C.; Naranjo, N.; Mari­n, M.; Muskus, C. Biochemical characterization of the bifunctional enzyme dihydrofolate reductase-thymidylate synthase from Leishmania (Viannia) and its evaluation as a drug target (2013), Biomedica, 33, 393-401 .
[Kumar 2014b] Kumar, V.P.; Cisneros, J.A.; Frey, K.M.; Castellanos-Gonzalez, A.; Wang, Y.; Gangjee, A.; White, A.C.; Jorgensen, W.L.; Anderson, K.S. Structural studies provide clues for analog design of specific inhibitors of Cryptosporidium hominis thymidylate synthase-dihydrofolate reductase (2014), Bioorg. Med. Chem. Lett., 24, 4158-4161 .
[Czyzyk 2019] Czyzyk, D.J.; Valhondo, M.; Deiana, L.; Tirado-Rives, J.; Jorgensen, W.L.; Anderson, K.S. Structure activity relationship towards design of Cryptosporidium specific thymidylate synthase inhibitors (2019), Eur. J. Med. Chem., 183, 111673 .